Compound: Cupressuflavone
KEGG compound C10034
Also called: 8,8''-Biapigenin

## Properties
* Formula: C30H18O10
* Exact mass: 538.0900
* Mol weight: 538.46

## Classification
* Lipids > PK  Polyketides > PK12 Flavonoids > PK1204 Biflavonoids and polyflavonoids
* Phytochemical compounds > Flavonoids > Complex flavonoids > Biflavonoids and polyflavonoids

## Cross-references
* CAS: 3952-18-9
* PubChem: 12220
* ChEBI: 3960
* LIPIDMAPS: LMPK12040010
* KNApSAcK: C00001034
* NIKKAJI: J22.579G
